Physostigmine
Sus scrofa, Comparative Toxicogenomics Database, MeSH D010830

Physostigmine results in decreased activity of protein:
- ACHE (PMID 21414391)

Interactions in context:
- Physostigmine inhibits the reaction [Soman results in decreased activity of ACHE protein] (PMID 21414391)

Effects on cell and tissue processes:
- Physostigmine results in decreased cholinesterase activity, in Plasma (PMID 32795450)
